# Biosynthesis of antibiotics (part 4 of 6)
KEGG reference pathway map01130

Reactions
- Shikimate <=> Shikimate 3-phosphate. Reaction R02412: ATP + Shikimate <=> ADP + Shikimate 3-phosphate [EC 2.7.1.71]. Enzyme: shikimate kinase.
- Shikimate 3-phosphate <=> 5-O-(1-Carboxyvinyl)-3-phosphoshikimate. Reaction R03460: Phosphoenolpyruvate + Shikimate 3-phosphate <=> Orthophosphate + 5-O-(1-Carboxyvinyl)-3-phosphoshikimate [EC 2.5.1.19]. Enzyme: 3-phosphoshikimate 1-carboxyvinyltransferase.
- 5-O-(1-Carboxyvinyl)-3-phosphoshikimate <=> Chorismate. Reaction R01714: 5-O-(1-Carboxyvinyl)-3-phosphoshikimate <=> Chorismate + Orthophosphate [EC 4.2.3.5]. Enzyme: 4.6.1.5 Transferred to.
- Chorismate <=> Anthranilate. Reaction R00985: Chorismate + Ammonia <=> Anthranilate + Pyruvate + H2O [EC 4.1.3.27]. Enzyme: anthranilate synthase.
- Chorismate <=> Anthranilate. Reaction R00986: Chorismate + L-Glutamine <=> Anthranilate + Pyruvate + L-Glutamate [EC 4.1.3.27]. Enzyme: anthranilate synthase.
- Reaction R01715: Chorismate <=> Prephenate [EC 5.4.99.5]. Enzyme: chorismate mutase.
- Prephenate <=> Phenylpyruvate. Reaction R01373: Prephenate <=> Phenylpyruvate + H2O + CO2 [EC 4.2.1.51, 4.2.1.91]. Enzyme: prephenate dehydratase.
- Prephenate <=> 3-(4-Hydroxyphenyl)pyruvate. Reaction R01728: Prephenate + NAD+ <=> 3-(4-Hydroxyphenyl)pyruvate + CO2 + NADH + H+ [EC 1.3.1.12]. Enzyme: prephenate dehydrogenase.
- Prephenate <=> 3-(4-Hydroxyphenyl)pyruvate. Reaction R01730: Prephenate + NADP+ <=> 3-(4-Hydroxyphenyl)pyruvate + CO2 + NADPH + H+ [EC 1.3.1.13]. Enzyme: prephenate dehydrogenase (NADP+).
- Prephenate <=> 3-[(4R)-4-Hydroxycyclohexa-1,5-dien-1-yl]-2-oxopropanoate. Reaction R10934: Prephenate <=> 3-[(4R)-4-Hydroxycyclohexa-1,5-dien-1-yl]-2-oxopropanoate + CO2 [EC 4.1.1.100]. Enzyme: prephenate decarboxylase.
- Reaction R11065: 3-[(4R)-4-Hydroxycyclohexa-1,5-dien-1-yl]-2-oxopropanoate <=> 3-[(1E,4R)-4-Hydroxycyclohex-2-en-1-ylidene]-2-oxopropanoate [EC 5.3.3.19]. Enzyme: 3-[(4R)-4-hydroxycyclohexa-1,5-dien-1-yl]-2-oxopropanoate isomerase.
- Reaction R01717: Chorismate <=> Isochorismate [EC 5.4.4.2]. Enzyme: 5.4.99.7 lanosterol synthase.
- Isochorismate <=> (2S,3S)-2,3-Dihydro-2,3-dihydroxybenzoate. Reaction R03037: Isochorismate + H2O <=> (2S,3S)-2,3-Dihydro-2,3-dihydroxybenzoate + Pyruvate [EC 3.3.2.1]. Enzyme: isochorismatase.
- (2S,3S)-2,3-Dihydro-2,3-dihydroxybenzoate <=> 2,3-Dihydroxybenzoate. Reaction R01505: (2S,3S)-2,3-Dihydro-2,3-dihydroxybenzoate + NAD+ <=> 2,3-Dihydroxybenzoate + NADH + H+ [EC 1.3.1.28]. Enzyme: 2,3-dihydro-2,3-dihydroxybenzoate dehydrogenase.
- 2,3-Dihydroxybenzoate <=> Enterochelin. Reaction R07644: 6 ATP + 3 2,3-Dihydroxybenzoate + 3 L-Serine <=> Enterochelin + 6 AMP + 6 Diphosphate [EC 6.3.2.14]. Enzyme: enterobactin synthase.
- Isochorismate <=> Salicylate. Reaction R06602: Isochorismate <=> Salicylate + Pyruvate [EC 4.2.99.21]. Enzyme: isochorismate lyase.
- Shikimate <=> 3-Dehydroshikimate. Reaction R02413: Shikimate + NADP+ <=> 3-Dehydroshikimate + NADPH + H+ [EC 1.1.1.25, 1.1.1.282]. Enzyme: shikimate dehydrogenase (NADP+).
- Shikimate <=> 3-Dehydroshikimate. Reaction R02415: Shikimate + PQQ <=> 3-Dehydroshikimate + PQQH2 [EC 1.1.5.8]. Enzyme: 1.1.99.26 3-hydroxycyclohexanone dehydrogenase.
- Reaction R02735: LL-2,6-Diaminoheptanedioate <=> meso-2,6-Diaminoheptanedioate [EC 5.1.1.7]. Enzyme: diaminopimelate epimerase.
- meso-2,6-Diaminoheptanedioate <=> L-Lysine. Reaction R00451: meso-2,6-Diaminoheptanedioate <=> L-Lysine + CO2 [EC 4.1.1.20]. Enzyme: diaminopimelate decarboxylase.
- dTDP-4-amino-4,6-dideoxy-D-glucose <=> dTDP-4-oxo-6-deoxy-D-glucose. Reaction R02773: dTDP-4-amino-4,6-dideoxy-D-glucose + 2-Oxoglutarate <=> dTDP-4-oxo-6-deoxy-D-glucose + L-Glutamate [EC 2.6.1.33]. Enzyme: dTDP-4-amino-4,6-dideoxy-D-glucose transaminase.
- dTDP-6-deoxy-beta-L-talose <=> dTDP-4-dehydro-beta-L-rhamnose. Reaction R02776: dTDP-6-deoxy-beta-L-talose + NADP+ <=> dTDP-4-dehydro-beta-L-rhamnose + NADPH + H+ [EC 1.1.1.134, 1.1.1.344]. Enzyme: dTDP-6-deoxy-L-talose 4-dehydrogenase (NADP+).
- (S)-3-Hydroxybutanoyl-CoA <=> Crotonoyl-CoA. Reaction R03026: (S)-3-Hydroxybutanoyl-CoA <=> Crotonoyl-CoA + H2O [EC 4.2.1.150, 4.2.1.17]. Enzyme: short-chain-enoyl-CoA hydratase.
- Cephalosporin C <=> Deacetylcephalosporin C. Reaction R03062: Cephalosporin C + H2O <=> Deacetylcephalosporin C + Acetate [EC 3.1.1.41]. Enzyme: cephalosporin-C deacetylase.
- Deacetylcephalosporin C <=> Deacetoxycephalosporin C. Reaction R05229: Deacetylcephalosporin C + Succinate + CO2 <=> Deacetoxycephalosporin C + 2-Oxoglutarate + Oxygen [EC 1.14.11.26]. Enzyme: deacetoxycephalosporin-C hydroxylase.
- Deacetylcephalosporin C <=> O-Carbamoyl-deacetylcephalosporin C. Reaction R05230: Deacetylcephalosporin C + Carbamoyl phosphate <=> O-Carbamoyl-deacetylcephalosporin C + Orthophosphate [EC 2.1.3.7]. Enzyme: 3-hydroxymethylcephem carbamoyltransferase.
- Cephalosporin C <=> (7R)-7-(5-Carboxy-5-oxopentanoyl)aminocephalosporinate. Reaction R03063: Cephalosporin C + 2-Oxoglutarate <=> (7R)-7-(5-Carboxy-5-oxopentanoyl)aminocephalosporinate + D-Glutamate [EC 2.6.1.74]. Enzyme: cephalosporin-C transaminase.
- Cephalosporin C <=> Deacetylcephalosporin C. Reaction R03064: Cephalosporin C + CoA <=> Deacetylcephalosporin C + Acetyl-CoA [EC 2.3.1.175]. Enzyme: deacetylcephalosporin-C acetyltransferase.
- Nocardicin E <=> Isonocardicin A. Reaction R03072: S-Adenosyl-L-methionine + Nocardicin E <=> 5'-Methylthioadenosine + Isonocardicin A [EC 2.5.1.38]. Enzyme: isonocardicin synthase.
- Reaction R03073: Isonocardicin A <=> Nocardicin A [EC 5.1.1.14]. Enzyme: nocardicin A epimerase.
- 6-Demethylsterigmatocystin <=> Sterigmatocystin. Reaction R03112: S-Adenosyl-L-methionine + 6-Demethylsterigmatocystin <=> S-Adenosyl-L-homocysteine + Sterigmatocystin [EC 2.1.1.109]. Enzyme: demethylsterigmatocystin 6-O-methyltransferase.
- Sterigmatocystin <=> O-Methylsterigmatocystin. Reaction R03111: S-Adenosyl-L-methionine + Sterigmatocystin <=> S-Adenosyl-L-homocysteine + O-Methylsterigmatocystin [EC 2.1.1.110]. Enzyme: sterigmatocystin 8-O-methyltransferase.
- O-Methylsterigmatocystin <=> Aflatoxin B1. Reaction R10319: O-Methylsterigmatocystin + 2 [Reduced NADPH---hemoprotein reductase] + 2 Oxygen <=> Aflatoxin B1 + 2 [Oxidized NADPH---hemoprotein reductase] + H2O + Methanol + CO2 [EC 1.14.14.117, 1.14.13.175]. Enzyme: aflatoxin B synthase.
- D-Ribulose 1,5-bisphosphate <=> 2-Phosphoglycolate + 3-Phospho-D-glycerate. Reaction R03140: D-Ribulose 1,5-bisphosphate + Oxygen <=> 3-Phospho-D-glycerate + 2-Phosphoglycolate [EC 4.1.1.39]. Enzyme: ribulose-bisphosphate carboxylase.
- 2-Phosphoglycolate <=> Glycolate. Reaction R01334: 2-Phosphoglycolate + H2O <=> Glycolate + Orthophosphate [EC 3.1.3.18]. Enzyme: phosphoglycolate phosphatase.
- Oxygen + Glycolate <=> Glyoxylate + Hydrogen peroxide. Reaction R00475: Glycolate + Oxygen <=> Glyoxylate + Hydrogen peroxide [EC 1.1.3.15]. Enzyme: (S)-2-hydroxy-acid oxidase.
- Hydrogen peroxide <=> Oxygen. Reaction R00009: 2 Hydrogen peroxide <=> Oxygen + 2 H2O [EC 1.11.1.21, 1.11.1.6]. Enzyme: catalase-peroxidase.
- (S)-2-Methylbutanoyl-CoA <=> 2-Methylbut-2-enoyl-CoA. Reaction R03172: (S)-2-Methylbutanoyl-CoA + Acceptor <=> 2-Methylbut-2-enoyl-CoA + Reduced acceptor [EC 1.3.8.1, 1.3.8.5, 1.3.8.7]. Enzyme: 1.3.99.3 Transferred to.
- 1D-1-Guanidino-3-amino-1,3-dideoxy-scyllo-inositol <=> 1D-1-Guanidino-1-deoxy-3-dehydro-scyllo-inositol. Reaction R03502: 1D-1-Guanidino-3-amino-1,3-dideoxy-scyllo-inositol + Pyruvate <=> 1D-1-Guanidino-1-deoxy-3-dehydro-scyllo-inositol + L-Alanine [EC 2.6.1.56]. Enzyme: 1D-1-guanidino-3-amino-1,3-dideoxy-scyllo-inositol transaminase.
- Reaction R03509: N-(5-Phospho-D-ribosyl)anthranilate <=> 1-(2-Carboxyphenylamino)-1-deoxy-D-ribulose 5-phosphate [EC 5.3.1.24]. Enzyme: phosphoribosylanthranilate isomerase.
- 1-(2-Carboxyphenylamino)-1-deoxy-D-ribulose 5-phosphate <=> Indoleglycerol phosphate. Reaction R03508: 1-(2-Carboxyphenylamino)-1-deoxy-D-ribulose 5-phosphate <=> Indoleglycerol phosphate + CO2 + H2O [EC 4.1.1.48]. Enzyme: indole-3-glycerol-phosphate synthase.
- Indoleglycerol phosphate <=> L-Tryptophan. Reaction R02722: L-Serine + Indoleglycerol phosphate <=> L-Tryptophan + D-Glyceraldehyde 3-phosphate + H2O [EC 4.2.1.20]. Enzyme: tryptophan synthase.
- L-Tryptophan <=> 4-(3-Methylbut-2-enyl)-L-tryptophan. Reaction R01657: Dimethylallyl diphosphate + L-Tryptophan <=> Diphosphate + 4-(3-Methylbut-2-enyl)-L-tryptophan [EC 2.5.1.34]. Enzyme: 4-dimethylallyltryptophan synthase.
- 4-(3-Methylbut-2-enyl)-L-tryptophan <=> 4-Dimethylallyl-L-abrine. Reaction R10166: 4-(3-Methylbut-2-enyl)-L-tryptophan + S-Adenosyl-L-methionine <=> 4-Dimethylallyl-L-abrine + S-Adenosyl-L-homocysteine [EC 2.1.1.261]. Enzyme: 4-dimethylallyltryptophan N-methyltransferase.
- L-Tryptophan <=> 7-Chloro-L-tryptophan. Reaction R09570: L-Tryptophan + FADH2 + Cl- + Oxygen + H+ <=> 7-Chloro-L-tryptophan + FAD + 2 H2O [EC 1.14.19.9]. Enzyme: tryptophan 7-halogenase.
- 7-Chloro-L-tryptophan <=> 2-Imino-3-(7-chloroindol-3-yl)propanoate. Reaction R09560: 7-Chloro-L-tryptophan + Oxygen <=> 2-Imino-3-(7-chloroindol-3-yl)propanoate + Hydrogen peroxide [EC 1.4.3.23]. Enzyme: 7-chloro-L-tryptophan oxidase.
- 2-Imino-3-(7-chloroindol-3-yl)propanoate <=> 3,4-Bis(7-chloroindol-3-yl)pyrrole-2,5-dicarboxylate. Reaction R09566: 4 2-Imino-3-(7-chloroindol-3-yl)propanoate + Oxygen <=> 2 3,4-Bis(7-chloroindol-3-yl)pyrrole-2,5-dicarboxylate + 2 Ammonia + 2 H2O [EC 1.21.98.2]. Enzyme: dichlorochromopyrrolate synthase.
- 3,4-Bis(7-chloroindol-3-yl)pyrrole-2,5-dicarboxylate <=> Dichloroarcyriaflavin A. Reaction R09567: 3,4-Bis(7-chloroindol-3-yl)pyrrole-2,5-dicarboxylate + 4 Oxygen + 4 NADH + 4 H+ <=> Dichloroarcyriaflavin A + 2 CO2 + 6 H2O + 4 NAD+ [EC 1.13.12.17]. Enzyme: dichloroarcyriaflavin A synthase.
- 7-Chloro-L-tryptophan <=> Monodechloroaminopyrrolnitrin. Reaction R11105: 7-Chloro-L-tryptophan + Oxygen <=> Monodechloroaminopyrrolnitrin + CO2 + 2 H2O.
- Monodechloroaminopyrrolnitrin <=> Aminopyrrolnitrin. Reaction R11106: Monodechloroaminopyrrolnitrin + FADH2 + Cl- + Oxygen + H+ <=> Aminopyrrolnitrin + FAD + 2 H2O [EC 1.14.19.-].
- Aminopyrrolnitrin <=> Pyrrolnitrin. Reaction R11107: Aminopyrrolnitrin + 2 NADPH + 2 Oxygen + 2 H+ <=> Pyrrolnitrin + 2 NADP+ + 2 H2O [EC 1.14.13.-].
- L-Tryptophan <=> IPA imine. Reaction R11119: L-Tryptophan + Oxygen <=> IPA imine + Hydrogen peroxide [EC 1.4.3.-].
- IPA imine <=> Chromopyrrolate. Reaction R11120: 2 IPA imine <=> Chromopyrrolate.
- Chromopyrrolate <=> K-252c. Reaction R11121: Chromopyrrolate + 2 Oxygen + 2 NADH + 3 H+ <=> K-252c + 2 CO2 + 3 H2O + 2 NAD+ [EC 1.13.12.-].
- IPA imine <=> Protodeoxyviolaceinic acid. Reaction R11131: 2 IPA imine <=> Protodeoxyviolaceinic acid.
- Protodeoxyviolaceinic acid <=> Deoxyviolaceinic acid. Reaction R11132: Protodeoxyviolaceinic acid + Oxygen + NADPH + H+ <=> Deoxyviolaceinic acid + NADP+ + H2O [EC 1.14.13.224]. Enzyme: violacein synthase.
- Protodeoxyviolaceinic acid <=> Protoviolaceinic acid. Reaction R11134: Protodeoxyviolaceinic acid + NADPH + Oxygen + H+ <=> Protoviolaceinic acid + NADP+ + H2O [EC 1.14.13.217]. Enzyme: protodeoxyviolaceinate monooxygenase.
- Protoviolaceinic acid <=> Violaceinic acid. Reaction R11135: Protoviolaceinic acid + Oxygen + NADPH + H+ <=> Violaceinic acid + NADP+ + H2O [EC 1.14.13.224]. Enzyme: violacein synthase.
- Protoviolaceinic acid <=> Violaceinic acid. Reaction R11373: Protoviolaceinic acid + Oxygen + NADH + H+ <=> Violaceinic acid + NAD+ + H2O [EC 1.14.13.224]. Enzyme: violacein synthase.
- Protodeoxyviolaceinic acid <=> Protoviolaceinic acid. Reaction R11158: Protodeoxyviolaceinic acid + NADH + H+ + Oxygen <=> Protoviolaceinic acid + NAD+ + H2O [EC 1.14.13.217]. Enzyme: protodeoxyviolaceinate monooxygenase.
- Protodeoxyviolaceinic acid <=> Deoxyviolaceinic acid. Reaction R11374: Protodeoxyviolaceinic acid + Oxygen + NADH + H+ <=> Deoxyviolaceinic acid + NAD+ + H2O [EC 1.14.13.224]. Enzyme: violacein synthase.
- 5-Phosphoribosylamine <=> 5'-Phosphoribosylglycinamide. Reaction R04144: ATP + 5-Phosphoribosylamine + Glycine <=> ADP + Orthophosphate + 5'-Phosphoribosylglycinamide [EC 6.3.4.13]. Enzyme: phosphoribosylamine---glycine ligase.
- 5'-Phosphoribosylglycinamide <=> 5'-Phosphoribosyl-N-formylglycinamide. Reaction R04325: 10-Formyltetrahydrofolate + 5'-Phosphoribosylglycinamide <=> Tetrahydrofolate + 5'-Phosphoribosyl-N-formylglycinamide [EC 2.1.2.2]. Enzyme: phosphoribosylglycinamide formyltransferase 1.
- 5'-Phosphoribosyl-N-formylglycinamide <=> 2-(Formamido)-N1-(5'-phosphoribosyl)acetamidine. Reaction R04463: ATP + 5'-Phosphoribosyl-N-formylglycinamide + L-Glutamine + H2O <=> ADP + Orthophosphate + 2-(Formamido)-N1-(5'-phosphoribosyl)acetamidine + L-Glutamate [EC 6.3.5.3]. Enzyme: phosphoribosylformylglycinamidine synthase.
- 2-(Formamido)-N1-(5'-phosphoribosyl)acetamidine <=> Aminoimidazole ribotide. Reaction R04208: ATP + 2-(Formamido)-N1-(5'-phosphoribosyl)acetamidine <=> ADP + Orthophosphate + Aminoimidazole ribotide [EC 6.3.3.1]. Enzyme: phosphoribosylformylglycinamidine cyclo-ligase.
- Aminoimidazole ribotide <=> 5-Carboxyamino-1-(5-phospho-D-ribosyl)imidazole. Reaction R07404: ATP + Aminoimidazole ribotide + HCO3- <=> ADP + Orthophosphate + 5-Carboxyamino-1-(5-phospho-D-ribosyl)imidazole [EC 6.3.4.18]. Enzyme: 5-(carboxyamino)imidazole ribonucleotide synthase.
- Reaction R07405: 5-Carboxyamino-1-(5-phospho-D-ribosyl)imidazole <=> 1-(5-Phospho-D-ribosyl)-5-amino-4-imidazolecarboxylate [EC 5.4.99.18]. Enzyme: 5-(carboxyamino)imidazole ribonucleotide mutase.
- 1-(5-Phospho-D-ribosyl)-5-amino-4-imidazolecarboxylate <=> 1-(5'-Phosphoribosyl)-5-amino-4-(N-succinocarboxamide)-imidazole. Reaction R04591: ATP + 1-(5-Phospho-D-ribosyl)-5-amino-4-imidazolecarboxylate + L-Aspartate <=> ADP + Orthophosphate + 1-(5'-Phosphoribosyl)-5-amino-4-(N-succinocarboxamide)-imidazole [EC 6.3.2.6]. Enzyme: phosphoribosylaminoimidazolesuccinocarboxamide synthase.
- 1-(5'-Phosphoribosyl)-5-amino-4-(N-succinocarboxamide)-imidazole <=> 1-(5'-Phosphoribosyl)-5-amino-4-imidazolecarboxamide. Reaction R04559: 1-(5'-Phosphoribosyl)-5-amino-4-(N-succinocarboxamide)-imidazole <=> Fumarate + 1-(5'-Phosphoribosyl)-5-amino-4-imidazolecarboxamide [EC 4.3.2.2]. Enzyme: adenylosuccinate lyase.
- 1-(5'-Phosphoribosyl)-5-amino-4-imidazolecarboxamide <=> 1-(5'-Phosphoribosyl)-5-formamido-4-imidazolecarboxamide. Reaction R04560: 10-Formyltetrahydrofolate + 1-(5'-Phosphoribosyl)-5-amino-4-imidazolecarboxamide <=> Tetrahydrofolate + 1-(5'-Phosphoribosyl)-5-formamido-4-imidazolecarboxamide [EC 2.1.2.3]. Enzyme: phosphoribosylaminoimidazolecarboxamide formyltransferase.
- 1-(5'-Phosphoribosyl)-5-amino-4-imidazolecarboxamide <=> 1-(5'-Phosphoribosyl)-5-formamido-4-imidazolecarboxamide. Reaction R06975: Formate + ATP + 1-(5'-Phosphoribosyl)-5-amino-4-imidazolecarboxamide <=> ADP + Orthophosphate + 1-(5'-Phosphoribosyl)-5-formamido-4-imidazolecarboxamide [EC 6.3.4.23]. Enzyme: formate---phosphoribosylaminoimidazolecarboxamide ligase.
- O-Phospho-L-serine <=> 3-Phosphonooxypyruvate. Reaction R04173: O-Phospho-L-serine + 2-Oxoglutarate <=> 3-Phosphonooxypyruvate + L-Glutamate [EC 2.6.1.52]. Enzyme: phosphoserine transaminase.
- (2S,3S)-3-Hydroxy-2-methylbutanoyl-CoA <=> 2-Methylacetoacetyl-CoA. Reaction R04203: (2S,3S)-3-Hydroxy-2-methylbutanoyl-CoA + NAD+ <=> 2-Methylacetoacetyl-CoA + NADH + H+ [EC 1.1.1.178, 1.1.1.35]. Enzyme: 3-hydroxy-2-methylbutyryl-CoA dehydrogenase.
- (2S,3S)-3-Hydroxy-2-methylbutanoyl-CoA <=> 2-Methylbut-2-enoyl-CoA. Reaction R04204: (2S,3S)-3-Hydroxy-2-methylbutanoyl-CoA <=> 2-Methylbut-2-enoyl-CoA + H2O [EC 4.2.1.17]. Enzyme: enoyl-CoA hydratase.
- dTDP-L-dihydrostreptose + Streptidine 6-phosphate <=> O-(1->4)-alpha-L-Dihydrostreptosyl-streptidine 6-phosphate. Reaction R04222: dTDP-L-dihydrostreptose + Streptidine 6-phosphate <=> dTDP + O-(1->4)-alpha-L-Dihydrostreptosyl-streptidine 6-phosphate [EC 2.4.2.27]. Enzyme: dTDP-dihydrostreptose---streptidine-6-phosphate dihydrostreptosyltransferase.
- Homoisocitrate <=> (Z)-But-1-ene-1,2,4-tricarboxylate. Reaction R04371: Homoisocitrate <=> (Z)-But-1-ene-1,2,4-tricarboxylate + H2O [EC 4.2.1.114, 4.2.1.36]. Enzyme: methanogen homoaconitase.
- (R)-2,3-Dihydroxy-3-methylbutanoate <=> 3-Hydroxy-3-methyl-2-oxobutanoic acid. Reaction R04440: (R)-2,3-Dihydroxy-3-methylbutanoate + NADP+ <=> 3-Hydroxy-3-methyl-2-oxobutanoic acid + NADPH + H+ [EC 1.1.1.86]. Enzyme: ketol-acid reductoisomerase (NADP+).
- (R)-2,3-Dihydroxy-3-methylbutanoate <=> 3-Methyl-2-oxobutanoic acid. Reaction R04441: (R)-2,3-Dihydroxy-3-methylbutanoate <=> 3-Methyl-2-oxobutanoic acid + H2O [EC 4.2.1.9]. Enzyme: dihydroxy-acid dehydratase.
- (R)-2,3-Dihydroxy-3-methylpentanoate <=> (R)-3-Hydroxy-3-methyl-2-oxopentanoate. Reaction R05068: (R)-2,3-Dihydroxy-3-methylpentanoate + NADP+ <=> (R)-3-Hydroxy-3-methyl-2-oxopentanoate + NADPH + H+ [EC 1.1.1.86]. Enzyme: ketol-acid reductoisomerase (NADP+).
- (R)-2,3-Dihydroxy-3-methylpentanoate <=> (S)-3-Methyl-2-oxopentanoic acid. Reaction R05070: (R)-2,3-Dihydroxy-3-methylpentanoate <=> (S)-3-Methyl-2-oxopentanoic acid + H2O [EC 4.2.1.9]. Enzyme: dihydroxy-acid dehydratase.
- Reaction R05071: (S)-2-Acetolactate <=> 3-Hydroxy-3-methyl-2-oxobutanoic acid [EC 1.1.1.86, 5.4.99.3]. Enzyme: ketol-acid reductoisomerase (NADP+).
- 1-Carboxyvinyl carboxyphosphonate <=> 3-(Hydrohydroxyphosphoryl)pyruvate. Reaction R05165: 1-Carboxyvinyl carboxyphosphonate <=> 3-(Hydrohydroxyphosphoryl)pyruvate + CO2 [EC 2.7.8.23]. Enzyme: carboxyvinyl-carboxyphosphonate phosphorylmutase.
- 3-(Hydrohydroxyphosphoryl)pyruvate <=> 2-Phosphinomethylmalate. Reaction R08870: 3-(Hydrohydroxyphosphoryl)pyruvate + Acetyl-CoA + H2O <=> 2-Phosphinomethylmalate + CoA [EC 2.3.3.18]. Enzyme: 2-phosphinomethylmalate synthase.
- Reaction R11408: 2-Phosphinomethylmalate <=> 3-Phosphinomethylmalate [EC 4.2.1.166]. Enzyme: phosphinomethylmalate isomerase.
- Ethanol <=> Acetaldehyde. Reaction R05198: Ethanol + 2 Ferricytochrome c <=> 2 Ferrocytochrome c + Acetaldehyde + 2 H+ [EC 1.1.2.8]. Enzyme: 1.1.99.9 pyridoxine 5-dehydrogenase.
- Cephamycin C <=> 7a-Hydroxy-O-carbamoyl-deacetylcephalosporin C. Reaction R05303: Cephamycin C + S-Adenosyl-L-homocysteine <=> 7a-Hydroxy-O-carbamoyl-deacetylcephalosporin C + S-Adenosyl-L-methionine.
- alpha-D-Glucosamine 1-phosphate <=> N-Acetyl-alpha-D-glucosamine 1-phosphate. Reaction R05332: Acetyl-CoA + alpha-D-Glucosamine 1-phosphate <=> CoA + N-Acetyl-alpha-D-glucosamine 1-phosphate [EC 2.3.1.157]. Enzyme: glucosamine-1-phosphate N-acetyltransferase.
- N-Acetyl-alpha-D-glucosamine 1-phosphate <=> UDP-N-acetyl-alpha-D-glucosamine. Reaction R00416: UTP + N-Acetyl-alpha-D-glucosamine 1-phosphate <=> Diphosphate + UDP-N-acetyl-alpha-D-glucosamine [EC 2.7.7.23]. Enzyme: UDP-N-acetylglucosamine diphosphorylase.
- UDP-N-acetyl-alpha-D-glucosamine + Ribostamycin <=> 2'''-N-Acetyl-6'''-deamino-6'''-hydroxyneomycin C. Reaction R08900: UDP-N-acetyl-alpha-D-glucosamine + Ribostamycin <=> UDP + 2'''-N-Acetyl-6'''-deamino-6'''-hydroxyneomycin C [EC 2.4.1.285]. Enzyme: UDP-GlcNAc:ribostamycin N-acetylglucosaminyltransferase.
- 2'''-N-Acetyl-6'''-deamino-6'''-hydroxyneomycin C <=> 6'''-Deamino-6'''-hydroxyneomycin C. Reaction R08901: 2'''-N-Acetyl-6'''-deamino-6'''-hydroxyneomycin C + H2O <=> 6'''-Deamino-6'''-hydroxyneomycin C + Acetate [EC 3.5.1.113]. Enzyme: 2'''-acetyl-6'''-hydroxyneomycin C deacetylase.
- 6'''-Deamino-6'''-hydroxyneomycin C <=> 6'''-Deamino-6'''-oxoneomycin C. Reaction R08902: 6'''-Deamino-6'''-hydroxyneomycin C + Oxygen <=> 6'''-Deamino-6'''-oxoneomycin C + Hydrogen peroxide [EC 1.1.3.44]. Enzyme: 6'''-hydroxyneomycin C oxidase.
- Clavulanate-9-aldehyde <=> Clavulanic acid. Reaction R05471: Clavulanate-9-aldehyde + NADPH + H+ <=> Clavulanic acid + NADP+.
- 3-O-alpha-Mycarosylerythronolide B <=> Erythronolide B. Reaction R05530: Erythronolide B + dTDP-L-mycarose <=> 3-O-alpha-Mycarosylerythronolide B + dTDP [EC 2.4.1.328]. Enzyme: erythronolide mycarosyltransferase.
- 3-O-alpha-Mycarosylerythronolide B <=> Erythromycin D. Reaction R05531: dTDP-D-desosamine + 3-O-alpha-Mycarosylerythronolide B <=> Erythromycin D + dTDP [EC 2.4.1.278]. Enzyme: 3-alpha-mycarosylerythronolide B desosaminyl transferase.
- Erythromycin D <=> Erythromycin C. Reaction R05522: Erythromycin D + NADPH + H+ + Oxygen <=> Erythromycin C + NADP+ + H2O [EC 1.14.13.154]. Enzyme: erythromycin 12-hydroxylase.
- Erythromycin C <=> Erythromycin. Reaction R05520: S-Adenosyl-L-methionine + Erythromycin C <=> S-Adenosyl-L-homocysteine + Erythromycin [EC 2.1.1.254]. Enzyme: erythromycin 3''-O-methyltransferase.
- Erythromycin C <=> Megalomicin A. Reaction R06506: Erythromycin C + dTDP-L-megosamine <=> Megalomicin A + dTDP.
- Reaction R06503: Megalomicin A <=> Megalomicin B.
- Reaction R06504: Megalomicin A <=> Megalomicin C1.
- Reaction R06505: Megalomicin A <=> Megalomicin C2.
- Erythromycin D <=> Erythromycin B. Reaction R05532: S-Adenosyl-L-methionine + Erythromycin D <=> S-Adenosyl-L-homocysteine + Erythromycin B [EC 2.1.1.254]. Enzyme: erythromycin 3''-O-methyltransferase.
- Erythromycin B <=> Erythromycin. Reaction R05521: Erythromycin B + NADPH + H+ + Oxygen <=> Erythromycin + NADP+ + H2O [EC 1.14.13.154]. Enzyme: erythromycin 12-hydroxylase.
- 2-C-Methyl-D-erythritol 4-phosphate <=> 4-(Cytidine 5'-diphospho)-2-C-methyl-D-erythritol. Reaction R05633: 2-C-Methyl-D-erythritol 4-phosphate + CTP <=> 4-(Cytidine 5'-diphospho)-2-C-methyl-D-erythritol + Diphosphate [EC 2.7.7.60]. Enzyme: 2-C-methyl-D-erythritol 4-phosphate cytidylyltransferase.
- 4-(Cytidine 5'-diphospho)-2-C-methyl-D-erythritol <=> 2-Phospho-4-(cytidine 5'-diphospho)-2-C-methyl-D-erythritol. Reaction R05634: 4-(Cytidine 5'-diphospho)-2-C-methyl-D-erythritol + ATP <=> 2-Phospho-4-(cytidine 5'-diphospho)-2-C-methyl-D-erythritol + ADP [EC 2.7.1.148]. Enzyme: 4-(cytidine 5'-diphospho)-2-C-methyl-D-erythritol kinase.
- 2-Phospho-4-(cytidine 5'-diphospho)-2-C-methyl-D-erythritol <=> 2-C-Methyl-D-erythritol 2,4-cyclodiphosphate. Reaction R05637: 2-Phospho-4-(cytidine 5'-diphospho)-2-C-methyl-D-erythritol <=> 2-C-Methyl-D-erythritol 2,4-cyclodiphosphate + CMP [EC 4.6.1.12]. Enzyme: 2-C-methyl-D-erythritol 2,4-cyclodiphosphate synthase.
- 2-C-Methyl-D-erythritol 2,4-cyclodiphosphate <=> 1-Hydroxy-2-methyl-2-butenyl 4-diphosphate. Reaction R08689: 2-C-Methyl-D-erythritol 2,4-cyclodiphosphate + 2 Reduced ferredoxin <=> 1-Hydroxy-2-methyl-2-butenyl 4-diphosphate + H2O + 2 Oxidized ferredoxin [EC 1.17.7.1]. Enzyme: (E)-4-hydroxy-3-methylbut-2-enyl-diphosphate synthase (ferredoxin).
- 14-Demethyllanosterol <=> 4,4-Dimethyl-5alpha-cholesta-8,14,24-trien-3beta-ol. Reaction R05639: 14-Demethyllanosterol + NADP+ <=> 4,4-Dimethyl-5alpha-cholesta-8,14,24-trien-3beta-ol + NADPH + H+ [EC 1.3.1.70]. Enzyme: Delta14-sterol reductase.
- Ergosterol <=> Ergosta-5,7,22,24(28)-tetraen-3beta-ol. Reaction R05641: Ergosterol + NADP+ <=> Ergosta-5,7,22,24(28)-tetraen-3beta-ol + NADPH + H+ [EC 1.3.1.71]. Enzyme: Delta24(241)-sterol reductase.
- dTDP-D-fucose <=> dTDP-4-oxo-6-deoxy-D-glucose. Reaction R05687: dTDP-D-fucose + NADP+ <=> dTDP-4-oxo-6-deoxy-D-glucose + NADPH + H+ [EC 1.1.1.266]. Enzyme: dTDP-4-dehydro-6-deoxyglucose reductase.
- 2-C-Methyl-D-erythritol 4-phosphate <=> 1-Deoxy-D-xylulose 5-phosphate. Reaction R05688: 2-C-Methyl-D-erythritol 4-phosphate + NADP+ <=> 1-Deoxy-D-xylulose 5-phosphate + NADPH + H+ [EC 1.1.1.267]. Enzyme: 1-deoxy-D-xylulose-5-phosphate reductoisomerase.
- dTDP-6-deoxy-D-allose <=> dTDP-4-oxo-6-deoxy-D-allose. Reaction R06438: dTDP-6-deoxy-D-allose + NAD+ <=> dTDP-4-oxo-6-deoxy-D-allose + NADH + H+ [EC 1.1.1.364]. Enzyme: dTDP-4-dehydro-6-deoxy-alpha-D-gulose 4-ketoreductase.
- Methylmalonyl-CoA <=> Tylactone. Reaction R06448: 5 Methylmalonyl-CoA + 2 Malonyl-CoA + (2S)-Ethylmalonyl-CoA + 7 NADPH + 7 H+ <=> 8 CoA + Tylactone + 8 CO2 + 3 H2O + 7 NADP+.
- Tylactone <=> 5-O-beta-D-Mycaminosyltylactone. Reaction R06450: Tylactone + dTDP-D-mycaminose <=> 5-O-beta-D-Mycaminosyltylactone + dTDP [EC 2.4.1.316]. Enzyme: tylactone mycaminosyltransferase.
- 5-O-beta-D-Mycaminosyltylactone <=> 20-Oxo-5-O-beta-mycaminosyltylactone. Reaction R06449: 5-O-beta-D-Mycaminosyltylactone + 2 NADPH + 2 Oxygen + 2 H+ <=> 20-Oxo-5-O-beta-mycaminosyltylactone + 2 NADP+ + 3 H2O.
- 20-Oxo-5-O-beta-mycaminosyltylactone <=> 5-O-beta-D-Mycaminosyltylonolide. Reaction R10656: 20-Oxo-5-O-beta-mycaminosyltylactone + 2 Reduced ferredoxin + 2 H+ + Oxygen <=> 5-O-beta-D-Mycaminosyltylonolide + 2 Oxidized ferredoxin + H2O [EC 1.14.15.34]. Enzyme: 20-oxo-5-O-mycaminosyltylactone 23-monooxygenase.
- 5-O-beta-D-Mycaminosyltylonolide <=> Demethyllactenocin. Reaction R06451: 5-O-beta-D-Mycaminosyltylonolide + dTDP-6-deoxy-D-allose <=> Demethyllactenocin + dTDP [EC 2.4.1.317]. Enzyme: O-mycaminosyltylonolide 6-deoxyallosyltransferase.
- Demethyllactenocin <=> Demethylmacrocin. Reaction R06452: Demethyllactenocin + dTDP-L-mycarose <=> Demethylmacrocin + dTDP [EC 2.4.1.318]. Enzyme: demethyllactenocin mycarosyltransferase.
- Demethylmacrocin <=> Macrocin. Reaction R02859: S-Adenosyl-L-methionine + Demethylmacrocin <=> S-Adenosyl-L-homocysteine + Macrocin [EC 2.1.1.102]. Enzyme: demethylmacrocin O-methyltransferase.
- Macrocin <=> Tylosin. Reaction R02858: S-Adenosyl-L-methionine + Macrocin <=> S-Adenosyl-L-homocysteine + Tylosin [EC 2.1.1.101]. Enzyme: macrocin O-methyltransferase.
- Methylmalonyl-CoA <=> 10-Deoxymethynolide. Reaction R06458: 5 (S)-Methylmalonyl-CoA + Malonyl-CoA + 5 NADPH + 5 H+ <=> 10-Deoxymethynolide + 6 CoA + 6 CO2 + 5 NADP+ + 2 H2O [EC 2.3.1.239]. Enzyme: 10-deoxymethynolide synthase.
- 10-Deoxymethynolide <=> 10-Deoxymethymycin. Reaction R06460: 10-Deoxymethynolide + dTDP-D-desosamine <=> 10-Deoxymethymycin + dTDP [EC 2.4.1.277]. Enzyme: 10-deoxymethynolide desosaminyltransferase.
- 10-Deoxymethymycin <=> Neomethymycin. Reaction R06462: 10-Deoxymethymycin + 2 Reduced ferredoxin + Oxygen + 2 H+ <=> Neomethymycin + 2 Oxidized ferredoxin + H2O [EC 1.14.15.33]. Enzyme: pikromycin synthase.
- 10-Deoxymethymycin <=> Methymycin. Reaction R06463: 10-Deoxymethymycin + 2 Reduced ferredoxin + Oxygen + 2 H+ <=> Methymycin + 2 Oxidized ferredoxin + H2O [EC 1.14.15.33]. Enzyme: pikromycin synthase.
- 10-Deoxymethymycin <=> Novamethymycin. Reaction R10628: 10-Deoxymethymycin + 4 Reduced ferredoxin + 4 H+ + 2 Oxygen <=> Novamethymycin + 4 Oxidized ferredoxin + 2 H2O [EC 1.14.15.33, 1.14.13.185]. Enzyme: pikromycin synthase.
- Aminofructose 6-phosphate <=> Iminoerythrose 4-phosphate. Reaction R06590: Aminofructose 6-phosphate + D-Ribose 5-phosphate <=> Iminoerythrose 4-phosphate + Sedoheptulose 7-phosphate [EC 2.2.1.1]. Enzyme: transketolase.
- Iminoerythrose 4-phosphate <=> AminoDAHP. Reaction R06591: Iminoerythrose 4-phosphate + Phosphoenolpyruvate + H2O <=> AminoDAHP + Orthophosphate.
- AminoDAHP <=> AminoDHQ. Reaction R06592: AminoDAHP <=> AminoDHQ + Orthophosphate.
- AminoDHQ <=> 5-Amino-5-deoxy-3-dehydroshikimate. Reaction R06593: AminoDHQ <=> 5-Amino-5-deoxy-3-dehydroshikimate + H2O.
- 5-Amino-5-deoxy-3-dehydroshikimate <=> 3-Amino-5-hydroxybenzoate. Reaction R06595: 5-Amino-5-deoxy-3-dehydroshikimate <=> 3-Amino-5-hydroxybenzoate + H2O [EC 4.2.1.144]. Enzyme: 3-amino-5-hydroxybenzoate synthase.
- D-Glucose <=> D-Glucono-1,5-lactone. Reaction R06620: D-Glucose + Ubiquinone <=> D-Glucono-1,5-lactone + Ubiquinol [EC 1.1.5.2]. Enzyme: 1.1.99.18 cellobiose dehydrogenase (acceptor).
- 3,5-Dihydroxy-phenylglycine <=> 3,5-Dihydroxyphenylglyoxylate. Reaction R06634: 3,5-Dihydroxy-phenylglycine + 2-Oxoglutarate <=> 3,5-Dihydroxyphenylglyoxylate + L-Glutamate [EC 2.6.1.103]. Enzyme: (S)-3,5-dihydroxyphenylglycine transaminase.
- Propanoyl-CoA <=> 3,5,7,9,11,13,15,17,19-Nonaoxo-henicosanoyl-[acp]. Reaction R06644: Propanoyl-CoA + 9 Malonyl-CoA + Acyl-carrier protein <=> 3,5,7,9,11,13,15,17,19-Nonaoxo-henicosanoyl-[acp] + 9 CO2 + 9 CoA [EC 2.3.1.-].
- Reaction R06656: Tetrangomycin <=> Rabelomycin.
- Reaction R09346: Rabelomycin <=> 11-Deoxylandomycinone.
- Reaction R09347: 11-Deoxylandomycinone <=> Landomycin H.
- Reaction R09357: Landomycin H <=> 8-D-Olivosyl-landomycin.
- Reaction R09348: 8-D-Olivosyl-landomycin <=> Landomycin D.
- Reaction R09349: Landomycin D <=> Landomycin E.
- Urdamycinone B <=> 100-1. Reaction R06659: Urdamycinone B + dTDP-beta-L-rhodinose <=> 100-1 + dTDP.
- 100-1 <=> Urdamycin B. Reaction R06660: 100-1 + dTDP-D-olivose <=> Urdamycin B + dTDP [EC 2.4.1.-].
- 104-2 <=> 124-1. Reaction R06662: 104-2 + dTDP-beta-L-rhodinose + dTDP-D-olivose <=> 124-1 + 2 dTDP.
- Urdamycinone F <=> Urdamycin F. Reaction R06664: Urdamycinone F + 2 dTDP-beta-L-rhodinose + dTDP-D-olivose <=> Urdamycin F + 3 dTDP.
- Aquayamycin <=> 100-2. Reaction R06666: Aquayamycin + dTDP-beta-L-rhodinose <=> 100-2 + dTDP.
- 100-2 <=> Urdamycin G. Reaction R06667: 100-2 + dTDP-beta-L-rhodinose <=> Urdamycin G + dTDP.
- Urdamycin G <=> Urdamycin A. Reaction R06668: Urdamycin G + dTDP-D-olivose <=> Urdamycin A + dTDP [EC 2.4.1.-].
- Reaction R06670: Jadomycin A <=> Jadomycin B [EC 2.4.1.-].
- Tetracenomycin F2 <=> Tetracenomycin F1. Reaction R06699: Tetracenomycin F2 <=> Tetracenomycin F1 + H2O [EC 4.2.1.154]. Enzyme: tetracenomycin F2 cyclase.
- Tetracenomycin F1 <=> Tetracenomycin D3. Reaction R06700: Tetracenomycin F1 + Oxygen <=> Tetracenomycin D3 + H2O [EC 1.13.12.21]. Enzyme: tetracenomycin-F1 monooxygenase.
- Reaction R06701: Tetracenomycin D3 <=> Tetracenomycin B3.
- Reaction R06702: Tetracenomycin B3 <=> Tetracenomycin E.
